Compound: Cannabichromene
KEGG compound C08998
Also called: CBC

Properties:
  Formula: C21H30O2
  Exact mass: 314.2246
  Mol weight: 314.46

Classification:
  Phytochemical compounds > Polyketides > Others > Cannabinoids

Cross-references:
  CAS: 20675-51-8
  PubChem: 11190
  ChEBI: 3357
  KNApSAcK: C00002419
  NIKKAJI: J10.941J
